A KEGG ortholog group

## Pathways
  Virion - Bacteriophages T4 and T7 (map03259)

## Functional classification
  KEGG Orthology (KO) > Brite Hierarchies > Viral protein families > Viral proteins
  Viral proteins > dsDNA viruses (phages) > Escherichia phage

The ortholog described above: Straboviridae tape measure protein
KEGG ortholog K26792
Symbol: gp29

## Cross-references
  TC: 1.K.1.1.1

## References
  Ishimoto LK et al. The structure of three bacteriophage T4 genes required for tail-tube assembly. Virology 164:81-90 (1988) PMID:3363870
  Abuladze NK et al. Tail length determination in bacteriophage T4. Virology 199:301-10 (1994) PMID:8122363
